Source: MiMeDB, the Microbial Metabolites Database

Reactions (main precursor => main product)
L-Aspartic acid => Adenosine monophosphate; enzyme: Argininosuccinate Synthase; type: alanine and aspartate metabolism, among them Acinetobacter pittii, Acinetobacter johnsonii, Acinetobacter lwoffii, Acinetobacter radioresistens, Actinomyces oris, Schaalia turicensis, Actinomyces urogenitalis, Aerococcus viridans, Afipia birgiae, Akkermansia muciniphila, Alistipes indistinctus, Phocaeicola massiliensis, Bacteroides sp. 9_1_42FAA, Bacteroides vulgatus, Bifidobacterium scardovii, Bifidobacterium thermophilum, Bradyrhizobium japonicum, Brevibacterium casei, Brevibacterium ravenspurgense, Burkholderia cepacia, Butyricicoccus pullicaecorum, Butyricimonas synergistica, Butyricimonas virosa, Campylobacter gracilis, Campylobacter rectus, Candidatus Nitrososphaera gargensis, Citrobacter koseri, Clostridium botulinum, Hungateiclostridium clariflavum, Clostridium innocuum, Clostridium sticklandii, testosteroni, Corynebacterium amycolatum, Corynebacterium glucuronolyticum, Corynebacterium kroppenstedtii5, Delftia acidovorans, Dermacoccus nishinomiyaensis, Desulfovibrio desulfuricans, Dietzia cinnamea, Dyadobacter fermentans, Dysgonomonas gadei, Edwardsiella tarda, Eggerthia catenaformis, Enterobacter cancerogenus, Enterococcus asini, Enterococcus caccae, Eubacterium cellulosolvens, Agathobaculum desmolans, Anaerobutyricum hallii, Eubacterium limosum, Faecalibacterium prausnitzii, Gordonia rubripertincta, Gordonia terrae, Halococcus morrhuae, Lactobacillus rhamnosus, Lautropia mirabilis, Leptotrichia buccalis, Leuconostoc lactis, Leuconostoc gelidum, Megamonas funiformis, Methanomassiliicoccus luminyensis, Methylobacterium mesophilicum, Methylobacterium populi, Moraxella catarrhalis, Neisseria cinerea, Neisseria elongata, Neisseria macacae, Neisseria mucosa, Ochrobactrum anthropi, Ochrobactrum intermedium, Olsenella profusa, Oribacterium sinus, Paraprevotella clara, Paraprevotella xylaniphila, Phascolarctobacterium succinatutens, Porphyromonas gingivalis, Prevotella bivia, Prevotella brevis, Prevotella bryantii, Prevotella buccae, Prevotella oralis, Prevotella ruminicola, Pseudopropionibacterium propionicum, Proteus mirabilis, Pseudomonas aeruginosa, Pseudomonas fluorescens, Pseudomonas monteilii, Pseudomonas nitroreducens, Pseudomonas putida, Pseudoramibacter alactolyticus, Rhodococcus hoagii, Roseburia hominis, Ruminococcus callidus, Ruminococcus flavefaciens, Salmonella enterica, Scardovia inopinata, Schlesneria paludicola, Serratia marcescens, Spirosoma linguale, Streptococcus mutans, Streptococcus salivarius, Streptococcus vestibularis, Succinivibrio dextrinosolvens, Tannerella forsythia, Prevotella albensis; source KEGG; VMH

Subsystem: 2164